Leukotriene B4
Cavia porcellus, Comparative Toxicogenomics Database, MeSH D007975

Interactions in context:
- Leukotriene B4 binds to and results in increased activity of LTB4R protein (PMID 7473568)
- LY 255283 analog inhibits the reaction [Leukotriene B4 binds to and results in increased activity of LTB4R protein] (PMID 7473568)
- LY 255283 inhibits the reaction [Leukotriene B4 binds to and results in increased activity of LTB4R protein] (PMID 7473568)
- LY 293111 inhibits the reaction [Leukotriene B4 binds to and results in increased activity of LTB4R protein] (PMID 7473568)
- Indomethacin binds to and affects the folding of and results in decreased activity of [Leukotriene B4 binds to [PTGR1 protein binds to PTGR2 protein]] (PMID 16916844)
- Leukotriene B4 binds to [PTGR1 protein binds to PTGR2 protein] (PMID 16916844)

Effects on cell and tissue processes:
- Leukotriene B4 results in increased positive regulation of smooth muscle contraction, in Lung (PMID 7473568)
- LY 255283 analog inhibits the reaction [Leukotriene B4 results in increased positive regulation of smooth muscle contraction], in Lung (PMID 7473568)
- LY 255283 inhibits the reaction [Leukotriene B4 results in increased positive regulation of smooth muscle contraction], in Lung (PMID 7473568)
- LY 293111 inhibits the reaction [Leukotriene B4 results in increased positive regulation of smooth muscle contraction], in Lung (PMID 7473568)
